HES1 (hes family bHLH transcription factor 1)
Homo sapiens, TRRUST v2

Content: regulatory links found by sentence-based text mining and checked by hand

Activated targets (1):
- DBF4 (DBF4-CDC7 kinase regulatory subunit): PMID 12420215

Repressed targets (6):
- ASCL1 (achaete-scute family bHLH transcription factor 1): PMID 11054669, 21573214, 9144241
- CD4 (CD4 molecule): PMID 11287612
- E2F1 (E2F transcription factor 1): PMID 15467735
- MAP2 (microtubule associated protein 2): PMID 19880519
- PTEN (phosphatase and tensin homolog): PMID 18414037
- PTGDS (prostaglandin D2 synthase): PMID 15743775

Targets, direction not stated (1):
- HTR1A (5-hydroxytryptamine receptor 1A): PMID 18499474
